iAM_Pf480: Arginine and proline metabolism
Organism: Plasmodium falciparum 3D7
14 reactions and 7 genes.
The model file names no subsystems; reactions are grouped by the subsystem or pathway that their identifiers have in BiGG, VMH, KEGG or MetaCyc, so a group may be only a fragment of its pathway.

1. Adenosylmethionine decarboxylase (ADMDC), EC 4.1.1.50
   S-Adenosyl-L-methionine + H+ → S-Adenosylmethioninamine + CO2  (cytosol)
   Genes: AdoMetDC/ODC [PF3D7_1033100]

2. Spermidine synthase (SPMS), EC 2.5.1.16
   S-Adenosylmethioninamine + Putrescine → 5-Methylthioadenosine + H+ + Spermidine  (cytosol)
   Genes: SPDS [PF3D7_1129000]

3. Carbamoyl-phosphate synthase (glutamine-hydrolysing) (CBPS), EC 6.3.5.5
   2 ATP + L-Glutamine + H2O + Bicarbonate → 2 ADP + Carbamoyl phosphate + L-Glutamate + 2 H+ + Phosphate  (cytosol)
   Genes: cpsSII [PF3D7_1308200]

4. Ornithine transaminase (ORNTA), EC 2.6.1.13
   2-Oxoglutarate + Ornithine ⇌ L-Glutamate 5-semialdehyde + L-Glutamate  (cytosol)
   Genes: OAT [PF3D7_0608800]

5. L-glutamate 5-semialdehyde dehydratase (spontaneous) (G5SADs)
   L-Glutamate 5-semialdehyde ⇌ 1-Pyrroline-5-carboxylate + H2O + H+  (cytosol)

6. Pyrroline-5-carboxylate reductase(nadh) (P5CRx), EC 1.5.1.2, 1.5.99.8
   1-Pyrroline-5-carboxylate + 2 H+ + NADH ⇌ NAD+ + L-Proline  (cytosol)
   Genes: PF3D7_1357900

7. Pyrroline-5-carboxylate reductase (P5CR), EC 1.5.1.2
   1-Pyrroline-5-carboxylate + 2 H+ + NADPH ⇌ NADP+ + L-Proline  (cytosol)
   Genes: PF3D7_1357900

8. N-acetylglutamate synthase (ACGS), EC 2.3.1.1
   Acetyl-CoA + L-Glutamate → N-Acetyl-L-glutamate + CoA + H+  (cytosol)
   Genes: PF3D7_0109500

9. 2-keto-4-methylthiobutyrate transamination (UNK3), EC 2.6.1.57, 2.6.1.5
   2-keto-4-methylthiobutyrate + L-Glutamate → 2-Oxoglutarate + L-Methionine  (cytosol)
   Genes: AspAT [PF3D7_0204500]

10. L erythro 4 Hydroxyglutamate2 oxoglutarate aminotransferase (EHGLAT), EC 2.6.1.23
   2-Oxoglutarate + L erythro 4 Hydroxyglutamate → 4 Hydroxy 2 oxoglutarate + L-Glutamate  (cytosol)
   Genes: AspAT [PF3D7_0204500]

11. Ornithine Decarboxylase (ORNDC), EC 4.1.1.17
   H+ + Ornithine → CO2 + Putrescine  (cytosol)
   Genes: AdoMetDC/ODC [PF3D7_1033100]

12. 2-keto-4-methylthiobutyrate transamination (UNK4)
   2-keto-4-methylthiobutyrate + L-Tyrosine → 3-(4-Hydroxyphenyl)pyruvate + L-Methionine  (cytosol)
   Genes: AspAT [PF3D7_0204500]

13. Trans-4-Hydroxy-L-proline:NAD+ 5-oxidoreductase Arginine and proline metabolism EC:1.5.1.2 (HPROx), EC 1.5.1.12
   Trans 4 Hydroxy L proline + NAD+ ⇌ L 1 Pyrroline 3 hydroxy 5 carboxylate + 2 H+ + NADH  (cytosol)
   Genes: PF3D7_1357900

14. L hydroxyproline reductase  NADP (HPROb), EC 1.5.1.2, 1.5.1.12
   L 1 Pyrroline 3 hydroxy 5 carboxylate + 2 H+ + NADPH ⇌ Trans 4 Hydroxy L proline + NADP+  (cytosol)
   Genes: PF3D7_1357900

Genes: AdoMetDC/ODC, cpsSII, AspAT, PF3D7_1357900, OAT, SPDS, PF3D7_0109500